Proposed biosynthetic pathways of Cat315+, Cat316+ and WFA+ aggrecan
Structural Variation of Chondroitin Sulfate Chains Contributes to the Molecular Heterogeneity of Perineuronal Nets. Shinji Miyata, et al. Front Integr Neurosci. 2018;12:3. PMC5801575, F5

Proposed biosynthetic pathways of Cat315+, Cat316+ and WFA+ aggrecan. The glycosaminoglycan-protein linkage region is assembled on specific Ser residues of aggrecan. Although aggrecan core protein contains more than 100 potential CS attachment sites, only one attachment site is shown in the figure for simplicity. (A) HNK-1ST transfer a sulfate to the non-reducing terminal GlcA residue of the linkage region, generating a Cat315+ truncated CS chain that prevents further elongation of the repeating disaccharides. (B,C) Transfer of a GalNAc to the terminal GlcA residue in the linkage region by ChGn-1, 2 or chondroitin polymerases triggers the elongation of a CS chain. Cat316+ CS chains are mainly produced by a ChGn-1-dependent pathway (B). WFA+ and Cat316+ CS chains may have different sulfation pattern and/or chain length (C). Otx2 may selectively bind to Cat316+ CS chains.

Automatic matches of the figure's words to Homo sapiens gene names (unchecked): CS, GAL, OTX2
